Caspeta2012 - Genome-scale metabolic network of Pichia stipitis (iSS884) (BioModels MODEL1507180022): Transport reactions (part 1 of 2)
Organism: Scheffersomyces stipitis
192 reactions and 85 genes.

- UDP-N-acetyl-D-glucosamine_C17H27N3O17P2 [cytosol] -> UDP_C9H14N2O12P2 [cytosol] + Chitin [extracellular]. UDP-N-acetyl-D-glucosamine:chitin, encoded by PICST_29105 or PICST_29807 or PICST_42812 or PICST_51281 or PICST_65597.
- Chitin [extracellular] -> Chitin [cytosol]. chitin permease, no gene assigned.
- D-Mannose_C6H12O6 [extracellular] -> D-Mannose_C6H12O6 [cytosol]. PlasmaMembraneTransportReaction, no gene assigned.
- sn-Glycerol 3-phosphate_C3H9O6P [cytosol] <-> sn-Glycerol 3-phosphate_C3H9O6P [mitochondria]. sn-Glycerol 3-phosphate mitochondrial transport, no gene assigned.
- Hexadecanoic acid_C16H32O2 [mitochondria] <-> Hexadecanoic acid_C16H32O2 [cytosol]. Hexadecanoic acid mitochondrial transport, no gene assigned.
- Octadecanoic acid_C18H36O2 [mitochondria] <-> Octadecanoic acid_C18H36O2 [cytosol]. Octadecanoic acid mitochondrial transport, no gene assigned.
- Tetradecanoic acid_C14H28O2 [mitochondria] <-> Tetradecanoic acid_C14H28O2 [cytosol]. Tetradecanoic acid mitochondrial transport, no gene assigned.
- Dodecanoic acid_C12H24O2 [mitochondria] <-> Dodecanoic acid_C12H24O2 [cytosol]. Dodecanoic acid mitochondrial transport, no gene assigned.
- Glycerone phosphate_C3H7O6P [mitochondria] <-> Glycerone phosphate_C3H7O6P [cytosol]. Glycerone phosphate mitochondrial transport, no gene assigned.
- (S)-1-Pyrroline-5-carboxylate_C5H7NO2 [mitochondria] <-> (S)-1-Pyrroline-5-carboxylate_C5H7NO2 [cytosol]. (S)-1-Pyrroline-5-carboxylate mitochondrial transport, no gene assigned.
- Tetrahydrofolate_C19H23N7O6 [cytosol] <-> Tetrahydrofolate_C19H23N7O6 [mitochondria]. tetrahydrofolate mitochondrial permease, no gene assigned.
- (R)-2-Hydroxybutane-1,2,4-tricarboxylate_C7H10O7 [cytosol] <-> (R)-2-Hydroxybutane-1,2,4-tricarboxylate_C7H10O7 [mitochondria]. (R)-2-Hydroxybutane-1,2,4-tricarboxylate mitochondrial transport, no gene assigned.
- Coproporphyrinogen III_C36H44N4O8 [cytosol] <-> Coproporphyrinogen III_C36H44N4O8 [mitochondria]. coproporphyrinogen III mitochondrial permease, no gene assigned.
- (S)-Dihydroorotate_C5H6N2O4 [cytosol] <-> (S)-Dihydroorotate_C5H6N2O4 [mitochondria]. dihydroorotate mitochondrial permease, no gene assigned.
- trasn,trans,cis-Geranylgeranyl diphosphate [cytosol] <-> trasn,trans,cis-Geranylgeranyl diphosphate [mitochondria]. trasn,trans,cis-Geranylgeranyl diphosphate mitochondrial transport, no gene assigned.
- 3-Methyl-2-oxobutanoic acid_C5H8O3 [mitochondria] <-> 3-Methyl-2-oxobutanoic acid_C5H8O3 [cytosol]. 3-Methyl-2-oxobutanoic acid mitochondrial transport, no gene assigned.
- (S)-3-Methyl-2-oxopentanoic acid_C6H10O3 [mitochondria] <-> (S)-3-Methyl-2-oxopentanoic acid_C6H10O3 [cytosol]. (S)-3-Methyl-2-oxopentanoic acid mitochondrial transport, no gene assigned.
- 10-Formyltetrahydrofolate_C20H23N7O7 [cytosol] <-> 10-Formyltetrahydrofolate_C20H23N7O7 [mitochondria]. formyltetrahydrofolate mitochondrial permease, no gene assigned.
- 4-Methyl-2-oxopentanoate_C6H10O3 [cytosol] <-> 4-Methyl-2-oxopentanoate_C6H10O3 [mitochondria]. 4-Methyl-2-oxopentanoate mitochondrial transport, no gene assigned.
- 5,10-Methenyltetrahydrofolate_C20H22N7O6 [cytosol] <-> 5,10-Methenyltetrahydrofolate_C20H22N7O6 [mitochondria]. 5,10-methenyltetrahydrofolate mitochondrial permease, no gene assigned.
- S-Adenosyl-L-methionine_C15H22N6O5S [cytosol] <-> S-Adenosyl-L-methionine_C15H22N6O5S [mitochondria]. S-adenosylmethionine transporter of the mitochondrial inner membrane, member of the mitochondrial ca, encoded by PICST_50535.
- S-Adenosyl-L-homocysteine_C14H20N6O5S [cytosol] <-> S-Adenosyl-L-homocysteine_C14H20N6O5S [mitochondria]. S-adenosyl-L-homocysteine mitochondrial permease, no gene assigned.
- (S)-3-Hydroxy-3-methylglutaryl-CoA_C27H44N7O20P3S [cytosol] <-> (S)-3-Hydroxy-3-methylglutaryl-CoA_C27H44N7O20P3S [mitochondria]. (S)-3-hydroxy-3-methylglutaryl-CoA mitochondrial permease, no gene assigned.
- Dihydrofolate_C19H21N7O6 [cytosol] <-> Dihydrofolate_C19H21N7O6 [mitochondria]. dihydrofolate mitochondrial permease, no gene assigned.
- Propionate_C3H6O2 [cytosol] <-> Propionate_C3H6O2 [mitochondria]. propionate mitochondrial permease, no gene assigned.
- 2-Isopropylmalate_C7H12O5 [cytosol] <-> 2-Isopropylmalate_C7H12O5 [mitochondria]. 2-isopropylmalate mitochondrial permease, no gene assigned.
- Glutathione_C10H17N3O6S [mitochondria] <-> Glutathione_C10H17N3O6S [cytosol]. Glutathione mitochondrial transport, no gene assigned.
- L-Kynurenine_C10H12N2O3 [cytosol] <-> L-Kynurenine_C10H12N2O3 [mitochondria]. L-kynurenine mitochondrial permease, no gene assigned.
- Lactaldehyde_C3H6O2 [cytosol] <-> Lactaldehyde_C3H6O2 [mitochondria]. lactaldehyd mitochondrial permease, no gene assigned.
- 5-Methyltetrahydrofolate_C20H25N7O6 [cytosol] <-> 5-Methyltetrahydrofolate_C20H25N7O6 [mitochondria]. 5-methyltetrahydrofolate mitochondrial permease, no gene assigned.
- 2-Dehydropantoate_C6H10O4 [cytosol] <-> 2-Dehydropantoate_C6H10O4 [mitochondria]. 2-dehydropantoate mitochondrial permease, no gene assigned.
- O-Acetyl-L-serine_C5H9NO4 [cytosol] <-> O-Acetyl-L-serine_C5H9NO4 [mitochondria]. O-acetyl-L-serine mitochondrial permease, no gene assigned.
- N-Acetylornithine_C7H14N2O3 [cytosol] <-> N-Acetylornithine_C7H14N2O3 [mitochondria]. N2-acetyl-L-ornithine mitochondrial permease, no gene assigned.
- 2-Oxobutanoate_C4H6O3 [cytosol] <-> 2-Oxobutanoate_C4H6O3 [mitochondria]. 2-oxobutanoate mitochondrial permease, no gene assigned.
- Phosphatidylserine_C8H12NO10PR2 [cytosol] <-> Phosphatidylserine_C8H12NO10PR2 [mitochondria]. Phosphatidylserine mitochondrial transport, no gene assigned.
- 2-Phenylethanol_C8H10O [cytosol] <-> 2-Phenylethanol_C8H10O [mitochondria]. 2-phenylethanol mitochondrial membrane diffusion, no gene assigned.
- 5-Aminolevulinate_C5H9NO3 [mitochondria] <-> 5-Aminolevulinate_C5H9NO3 [cytosol]. 5-aminolevulinate mitochondrial permease, no gene assigned.
- Phosphatidylethanolamine_C7H12NO8PR2 [mitochondria] <-> Phosphatidylethanolamine_C7H12NO8PR2 [cytosol]. Phosphatidylethanolamine mitochondrial transport, no gene assigned.
- 2-(alpha-Hydroxyethyl)thiamine diphosphate_C14H23N4O8P2S [cytosol] <-> 2-(alpha-Hydroxyethyl)thiamine diphosphate_C14H23N4O8P2S [mitochondria]. Mitochondrial membrane transporter, encoded by PICST_60941.
- (S)-Methylmalonate semialdehyde_C4H6O3 [cytosol] <-> (S)-Methylmalonate semialdehyde_C4H6O3 [mitochondria]. (S)-Methylmalonate semialdehyde transport to the mitochondria, no gene assigned.
- (S)-Methylmalonate semialdehyde_C4H6O3 [mitochondria] + NAD+_C21H28N7O14P2 [cytosol] + CoA_C21H36N7O16P3S [mitochondria] -> Propanoyl-CoA_C24H40N7O17P3S [mitochondria] + H+_H [mitochondria] + CO2_CO2 [mitochondria] + NADH_C21H29N7O14P2 [mitochondria]. (S)-Methylmalonate semialdehyde:NAD+ oxidoreductase (CoA-propanoylating), encoded by PICST_80168.
- 2 Ferricytochrome c_C42H44FeN8O8S2R4 [mitochondria] + H+_H [mitochondria] + Ubiquinol [mitochondria] -> 2 H+_H [cytosol] + 2 Ferrocytochrome c_C42H44FeN8O8S2R4 [mitochondria] + Ubiquinone [mitochondria]. Ubiquinol:ferricytochrome-c oxidoreductase, no gene assigned.
- H+_H [extracellular] + L-Methionine_C5H11NO2S [extracellular] <-> L-Methionine_C5H11NO2S [cytosol] + H+_H [cytosol]. L-Methionine permease, encoded by PICST_28954 or PICST_45036 or PICST_11039.
- L-Methionine_C5H11NO2S [cytosol] <-> L-Methionine_C5H11NO2S [mitochondria]. L-methionine mitochondrial permease, no gene assigned.
- 2 H+_H [cytosol] + ADP_C10H15N5O10P2 [mitochondria] + Orthophosphate_H3PO4 [mitochondria] -> 3 H+_H [mitochondria] + ATP_C10H16N5O13P3 [mitochondria] + H2O_H2O [mitochondria]. ATP phosphohydrolase (H+/K+-exchanging), no gene assigned.
- 2 H+_H [mitochondria] + NADH_C21H29N7O14P2 [mitochondria] + Ubiquinone [mitochondria] -> H+_H [cytosol] + NAD+_C21H28N7O14P2 [mitochondria] + Ubiquinol [mitochondria]. NADH:ubiquinone oxidoreductase, encoded by PICST_76226 and PICST_76559 and PICST_76018 and PICST_82538 and PICST_88630 and PICST_31688 and PICST_71972 and PICST_58506 and PICST_44890 and PICST_46630 and PICST_65836 and PICST_72822 and PICST_68160 and PICST_84570 and PICST_62206 and PICST_79236 and PICST_90638 and PICST_74163 and PICST_80821 and PICST_69376 and PICST_85822 and PICST_75097 and PICST_81272 and PICST_66598 and PICST_75518.
- H+_H [cytosol] + Oxaloacetate_C4H4O5 [cytosol] <-> H+_H [mitochondria] + Oxaloacetate_C4H4O5 [mitochondria]. Mitochondrial inner membrane transporter, transports oxaloacetate, sulfate, and thiosulfate, encoded by PICST_41834.
- 4 Ferrocytochrome c_C42H44FeN8O8S2R4 [mitochondria] + 8 H+_H [mitochondria] + Oxygen_O2 [mitochondria] -> 4 H+_H [cytosol] + 4 Ferricytochrome c_C42H44FeN8O8S2R4 [mitochondria] + 2 H2O_H2O [mitochondria]. Ferrocytochrome-c:oxygen oxidoreductase, no gene assigned.
- Orthophosphate_H3PO4 [cytosol] + H+_H [mitochondria] <-> H+_H [cytosol] + Orthophosphate_H3PO4 [mitochondria]. phosphate mitochondrial permease, encoded by PICST_59616 or PICST_76085.
- ADP_C10H15N5O10P2 [cytosol] + Orthophosphate_H3PO4 [cytosol] + H+_H [cytosol] + ATP_C10H16N5O13P3 [mitochondria] + H2O_H2O [mitochondria] <-> ATP_C10H16N5O13P3 [cytosol] + H2O_H2O [cytosol] + H+_H [mitochondria] + ADP_C10H15N5O10P2 [mitochondria] + Orthophosphate_H3PO4 [mitochondria]. Mitochondrial pyrimidine nucleotide transporter, encoded by PICST_83067 or PICST_45104 or PICST_85436.
- ATP_C10H16N5O13P3 [cytosol] + alpha-D-Glucose_C6H12O6 [extracellular] -> ADP_C10H15N5O10P2 [cytosol] + alpha-D-Glucose 6-phosphate_C6H13O9P [cytosol]. ATP:alpha-D-glucose 6-phosphotransferase, encoded by PICST_32526 or PICST_73701 or PICST_85453.
- H+_H [peroxisome] + ADP_C10H15N5O10P2 [peroxisome] + ATP_C10H16N5O13P3 [cytosol] <-> ATP_C10H16N5O13P3 [peroxisome] + ADP_C10H15N5O10P2 [cytosol] + H+_H [cytosol]. Peroxisomal adenine nucleotide transporter, encoded by PICST_54260 or PICST_31546.
- H+_H [peroxisome] + AMP_C10H14N5O7P [peroxisome] + ATP_C10H16N5O13P3 [cytosol] <-> AMP_C10H14N5O7P [cytosol] + ATP_C10H16N5O13P3 [peroxisome] + H+_H [cytosol]. Peroxisomal adenine nucleotide transporter, encoded by PICST_54260 or PICST_31546.
- GTP_C10H16N5O14P3 [cytosol] + H+_H [cytosol] + GDP_C10H15N5O11P2 [mitochondria] <-> GDP_C10H15N5O11P2 [cytosol] + H+_H [mitochondria] + GTP_C10H16N5O14P3 [mitochondria]. Mitochondrial GTP/GDP transporter, no gene assigned.
- UMP_C9H13N2O9P [mitochondria] + H+_H [cytosol] + UTP_C9H15N2O15P3 [cytosol] <-> UTP_C9H15N2O15P3 [mitochondria] + UMP_C9H13N2O9P [cytosol] + H+_H [mitochondria]. Mitochondrial pyrimidine nucleotide transporter, encoded by PICST_83067.
- (R)-Lactate_C3H6O3 [cytosol] + H+_H [mitochondria] <-> H+_H [cytosol] + (R)-Lactate_C3H6O3 [mitochondria]. (R)-Lactate mitochondrial transport, no gene assigned.
- (S)-Lactate_C3H6O3 [cytosol] + H+_H [mitochondria] <-> H+_H [cytosol] + (S)-Lactate_C3H6O3 [mitochondria]. (S)-Lactate mitochondrial transport, no gene assigned.
- L-Ornithine_C5H12N2O2 [cytosol] + H+_H [mitochondria] <-> H+_H [cytosol] + L-Ornithine_C5H12N2O2 [mitochondria]. Ornithine transporter of the mitochondrial inner membrane, exports ornithine from mitochondria as pa, encoded by PICST_35397 or PICST_39433.
- H+_H [cytosol] + (S)-Lactate_C3H6O3 [extracellular] <-> H+_H [extracellular] + (S)-Lactate_C3H6O3 [cytosol]. (S)-Lactate permease, encoded by PICST_30177.
- H+_H [cytosol] + (R)-Lactate_C3H6O3 [extracellular] <-> H+_H [extracellular] + (R)-Lactate_C3H6O3 [cytosol]. (R)-Lactate permease, encoded by PICST_30177.
- H+_H [cytosol] + Pyruvate_C3H4O3 [extracellular] <-> Pyruvate_C3H4O3 [cytosol] + H+_H [extracellular]. Pyruvate permease, encoded by PICST_30177.
- Pyruvate_C3H4O3 [cytosol] <-> Pyruvate_C3H4O3 [mitochondria]. Pyruvate mitochondrial permease, no gene assigned.
- H+_H [extracellular] + Orthophosphate_H3PO4 [extracellular] -> Orthophosphate_H3PO4 [cytosol] + H+_H [cytosol]. Orthophosphate permease, encoded by PICST_82453 or PICST_66490.
- Succinate_C4H6O4 [cytosol] + Orthophosphate_H3PO4 [mitochondria] <-> Orthophosphate_H3PO4 [cytosol] + Succinate_C4H6O4 [mitochondria]. phosphate/succinate mitochondrial shuttle, encoded by PICST_77600.
- Orthophosphate_H3PO4 [mitochondria] + (S)-Malate_C4H6O5 [cytosol] <-> Orthophosphate_H3PO4 [cytosol] + (S)-Malate_C4H6O5 [mitochondria]. phosphate/malate mitochondrial shuttle, no gene assigned.
- Succinate_C4H6O4 [cytosol] + Orthophosphate_H3PO4 [mitochondria] <-> Orthophosphate_H3PO4 [cytosol] + Succinate_C4H6O4 [mitochondria]. Mitochondrial dicarboxylate carrier, integral membrane protein, encoded by PICST_78946.
- Succinate_C4H6O4 [cytosol] + Fumarate_C4H4O4 [mitochondria] <-> Fumarate_C4H4O4 [cytosol] + Succinate_C4H6O4 [mitochondria]. Mitochondrial succinate-fumarate transporter, encoded by PICST_78946 or PICST_60344 or PICST_77600.
- (S)-Malate_C4H6O5 [cytosol] + Succinate_C4H6O4 [mitochondria] <-> Succinate_C4H6O4 [cytosol] + (S)-Malate_C4H6O5 [mitochondria]. malate/succinate mitochondrial shuttle, encoded by PICST_78946.
- Succinate_C4H6O4 [peroxisome] <-> Succinate_C4H6O4 [cytosol]. Succinate peroxisomal transport, no gene assigned.
- (S)-Malate_C4H6O5 [cytosol] + Citrate_C6H8O7 [mitochondria] <-> Citrate_C6H8O7 [cytosol] + (S)-Malate_C4H6O5 [mitochondria]. Mitochondrial inner membrane citrate transporter, encoded by PICST_29031.
- Citrate_C6H8O7 [cytosol] + Isocitrate_C6H8O7 [mitochondria] <-> Isocitrate_C6H8O7 [cytosol] + Citrate_C6H8O7 [mitochondria]. citrate/isocitrate mitochondrial shuttle, encoded by PICST_29031.
- Citrate_C6H8O7 [cytosol] <-> Citrate_C6H8O7 [peroxisome]. Citrate peroxisomal transport, no gene assigned.
- H+_H [extracellular] + L-Alanine_C3H7NO2 [extracellular] <-> L-Alanine_C3H7NO2 [cytosol] + H+_H [cytosol]. L-Alanine permease, encoded by PICST_11039.
- L-Alanine_C3H7NO2 [cytosol] <-> L-Alanine_C3H7NO2 [mitochondria]. L-Alanine mitochondrial permease, no gene assigned.
- H+_H [extracellular] + L-Proline_C5H9NO2 [extracellular] <-> L-Proline_C5H9NO2 [cytosol] + H+_H [cytosol]. L-Proline permease, encoded by PICST_28502 or PICST_11039.
- L-Proline_C5H9NO2 [cytosol] <-> L-Proline_C5H9NO2 [mitochondria]. L-proline mitochondrial permease, no gene assigned.
- H+_H [extracellular] + L-Arginine_C6H14N4O2 [extracellular] <-> L-Arginine_C6H14N4O2 [cytosol] + H+_H [cytosol]. L-Arginine permease, encoded by PICST_28502 or PICST_11039.
- H+_H [extracellular] + L-Lysine_C6H14N2O2 [extracellular] <-> L-Lysine_C6H14N2O2 [cytosol] + H+_H [cytosol]. L-Lysine permease, encoded by PICST_28502 or PICST_11039.
- H+_H [extracellular] + L-Asparagine_C4H8N2O3 [extracellular] <-> L-Asparagine_C4H8N2O3 [cytosol] + H+_H [cytosol]. L-Asparagine permease, encoded by PICST_28502 or PICST_11039.
- L-Asparagine_C4H8N2O3 [cytosol] <-> L-Asparagine_C4H8N2O3 [mitochondria]. L-asparagine mitochondrial permease, no gene assigned.
- H+_H [extracellular] + L-Aspartate_C4H7NO4 [extracellular] <-> L-Aspartate_C4H7NO4 [cytosol] + H+_H [cytosol]. L-Aspartate permease, encoded by PICST_28502 or PICST_11039.
- L-Aspartate_C4H7NO4 [cytosol] + L-Glutamate_C5H9NO4 [mitochondria] <-> L-Glutamate_C5H9NO4 [cytosol] + L-Aspartate_C4H7NO4 [mitochondria]. L-aspartate mitochondrial permease, encoded by PICST_83443.
- L-Glutamate_C5H9NO4 [peroxisome] + L-Aspartate_C4H7NO4 [cytosol] <-> L-Aspartate_C4H7NO4 [peroxisome] + L-Glutamate_C5H9NO4 [cytosol]. L-Aspartate peroxisomal transport, no gene assigned.
- H+_H [extracellular] + L-Glutamate_C5H9NO4 [extracellular] <-> L-Glutamate_C5H9NO4 [cytosol] + H+_H [cytosol]. L-Glutamate permease, encoded by PICST_28502 or PICST_11039.
- H+_H [extracellular] + L-Cysteine_C3H7NO2S [extracellular] <-> L-Cysteine_C3H7NO2S [cytosol] + H+_H [cytosol]. L-Cysteine permease, encoded by PICST_28502 or PICST_11039.
- L-Cysteine_C3H7NO2S [cytosol] <-> L-Cysteine_C3H7NO2S [mitochondria]. L-cysteine mitochondrial permease, no gene assigned.
- H+_H [extracellular] + L-Glutamine_C5H10N2O3 [extracellular] <-> L-Glutamine_C5H10N2O3 [cytosol] + H+_H [cytosol]. L-Glutamine permease, encoded by PICST_28502 or PICST_11039.